Caption: Post-Golgi sorting in conventional cell types and melanocytes: The role of HPS proteins as well as VPS33B in vesicle trafficking is demonstrated. These proteins affect the synthesis of lysosomes and LROs in the endocytic pathway. The different BLOC protein complexes cause the accumulation of melanosomes in different stages during melanosome biogenesis. Other proteins (e.g. Rab27a) can affect lysosome maturation at other subcellular sites (interaction with the cytoskeleton). ER = Endoplasmatic reticulum, TGN = trans-Golgi network, BLOC = biogenesis of lysosomerelated organelle complex. Adapted from Li et al. [].
Paper: Current Strategies in Diagnosis of Inherited Storage Pool Defects. Kirstin Sandrock, et al. Transfus Med Hemother. 2010 Oct;37(5):248-258. PMC2980509, F1
Pathway figure: Post-Golgi sorting in conventional cell types and melanocytes: The role of HPS proteins as well as VPS33B in vesicle trafficking is demonstrated
